Variant: HNRNPU mutation
KEGG variant 3192v1, Homo sapiens
Type: Loss of function
Gene: HNRNPU  heterogeneous nuclear ribonucleoprotein U

## Variations
  mutations; OmimVar: 602869

## Networks
  Spliceosome (nt06547)

## Diseases
  Early infantile epileptic encephalopathy (H00606)

## References
  Carvill GL et al. Targeted resequencing in epileptic encephalopathies identifies de novo mutations in CHD2 and SYNGAP1. Nat Genet 45:825-30 (2013) doi:10.1038/ng.2646
